Pathway: L-lysine biosynthesis via DAP pathway
Organism: Brucella suis (strain ATCC 23445 / NCTC 10510)

Class: Amino-acid biosynthesis

Sub-pathway: LL-2,6-diaminopimelate from (S)-tetrahydrodipicolinate (succinylase route)
Step 1 of 3: 2,3,4,5-tetrahydropyridine-2,6-dicarboxylate N-succinyltransferase, gene dapD (BSUIS_B1024), UniProt A9WW39, EC 2.3.1.117
  (S)-2,3,4,5-tetrahydrodipicolinate + succinyl-CoA + H2O = (S)-2-succinylamino-6-oxoheptanedioate + CoA [RHEA:17325]
  Location: Cytoplasm
  Evidence for the pathway: by sequence model
Step 3 of 3: Succinyl-diaminopimelate desuccinylase, gene dapE (BSUIS_B1026), UniProt A9WW41, EC 3.5.1.18
  N-succinyl-(2S,6S)-2,6-diaminopimelate + H2O = (2S,6S)-2,6-diaminopimelate + succinate [RHEA:22608]
  Cofactors: Zn(2+), Co(2+)
  Evidence for the pathway: by sequence model

Sub-pathway: DL-2,6-diaminopimelate from LL-2,6-diaminopimelate
Step 1 of 1: Diaminopimelate epimerase, gene dapF (BSUIS_A1772), UniProt B0CIT6, EC 5.1.1.7
  (2S,6S)-2,6-diaminopimelate = meso-2,6-diaminopimelate [RHEA:15393]
  Location: Cytoplasm
  Function: Catalyzes the stereoinversion of LL-2,6-diaminopimelate (L,L-DAP) to meso-diaminopimelate (meso-DAP), a precursor of L-lysine and an essential component of the bacterial peptidoglycan.
  Evidence for the pathway: by sequence model
